beta-Alanine metabolism in Streptococcus pneumoniae R6
Subsystem of Dias2019 - GSM model of S. pneumoniae R6 (BioModels BIOMD0000001090), a genome-scale metabolic model of Streptococcus pneumoniae R6. It holds 1 reaction and 2 genes.

1. S-Adenosylmethioninamine+Spermidine<=>5'-Methylthioadenosine+Spermine+H+, EC 2.5.1.16, 2.5.1.22
   S-Adenosylmethioninamine + Spermidine <-> H+ + 5'-Methylthioadenosine + Spermine  (cytoplasmic)
   Genes: speE or spr0407

Genes: speE, spr0407